zinc finger protein 703/503
KEGG ortholog K27893
Symbol: ZNF703_503

Functional classification:
  KEGG Orthology (KO) > Not Included in Pathway or Brite > Unclassified: genetic information processing > Transcription

Genes in model organisms:
  Homo sapiens (human): ZNF703, ZNF503
  Mus musculus (house mouse): Zfp503, Zfp703
  Drosophila melanogaster (fruit fly): elB, noc
  Rattus norvegicus (rat): Zfp503, Zfp703
  Danio rerio (zebrafish): znf703, znf503

References:
  Pereira-Castro I et al. Characterization of human NLZ1/ZNF703 identifies conserved domains essential for proper subcellular localization and transcriptional repression. J Cell Biochem 114:120-33 (2013) doi:10.1002/jcb.24309
  Sircoulomb F et al. ZNF703 gene amplification at 8p12 specifies luminal B breast cancer. EMBO Mol Med 3:153-66 (2011) doi:10.1002/emmm.201100121
  Nakamura M et al. Nlz1/Znf703 acts as a repressor of transcription. BMC Dev Biol 8:108 (2008) doi:10.1186/1471-213X-8-108
  Dorfman R et al. Elbow and Noc define a family of zinc finger proteins controlling morphogenesis of specific tracheal branches. Development 129:3585-96 (2002) doi:10.1242/dev.129.15.3585
  Cheah PY et al. The Drosophila l(2)35Ba/nocA gene encodes a putative Zn finger protein involved in the development of the embryonic brain and the adult ocellar structures. Mol Cell Biol 14:1487-99 (1994) PMID:8289824
